Organism: Homo sapiens
Source: HGNC, functional category of intercellular communication
Parent category: ion channel

Members (48):
- DPP10, DPP6, KCNA1, KCNA10, KCNA2, KCNA3, KCNA4, KCNA5, KCNA6, KCNA7, KCNB1, KCNB2, KCNC1, KCNC2, KCNC3, KCNC4, KCND1, KCND2, KCND3, KCNE1, KCNE2, KCNE3, KCNE4, KCNE5, KCNF1, KCNG1, KCNG2, KCNG3, KCNG4, KCNH1, KCNH2, KCNH3, KCNH4, KCNH5, KCNH6, KCNH7, KCNH8, KCNIP2, KCNQ1, KCNQ2, KCNQ3, KCNQ4, KCNQ5, KCNS1, KCNS2, KCNS3, KCNV1, KCNV2

Category: voltage gated potassium